Organism: Homo sapiens

Ligands in cell-cell communication lists:
Acetylcholine (made or released through SLC10A4+CHAT): listed by CellPhoneDB v5; Signaling by Choline acetyltransferase; ligand-receptor
Acetylcholine (made or released through SLC18A3+CHAT): listed by CellPhoneDB v5; Signaling by Choline acetyltransferase; ligand-receptor
Acetylcholine (made or released through SLC5A7+CHAT): listed by CellPhoneDB v5; Signaling by Choline acetyltransferase; ligand-receptor
CHAT+SLC10A4: listed by OmniPath ligrecextra; PMID 25176177, 33674322
CHAT+SLC18A3: listed by OmniPath ligrecextra; PMID 33674322
CHAT+SLC5A7: listed by OmniPath ligrecextra; PMID 33674322
SLC10A4+SLC10A4+CHAT: listed by CellChatDB v2; Ach signalling; non-protein signaling; PMID 33674322, 25176177
SLC18A3+CHAT: listed by CellChatDB v2; Ach signalling; non-protein signaling; PMID 33674322
SLC5A7+CHAT: listed by CellChatDB v2; Ach signalling; non-protein signaling; PMID 33674322

Receptor: CHRNA1+CHRNB1+CHRND+CHRNE